Curated chemical-gene interactions, Comparative Toxicogenomics Database
Organism: Rattus norvegicus

Effects on cell and tissue processes:
- [the compound results in increased positive regulation of peptidyl-threonine phosphorylation] which results in increased AMP-activated protein kinase activity, in Liver, Hepatocytes, Cells, Cultured (PMID 31974165)
- the compound promotes the reaction [[Dihydroxyacetone co-treated with S 4048] results in increased glucose 6-phosphate metabolic process], in Liver, Hepatocytes, Cells, Cultured (PMID 31974165)
- the compound promotes the reaction [[[Dihydroxyacetone co-treated with S 4048] results in increased glucose 6-phosphate metabolic process] which results in increased abundance of Glucose-6-Phosphate], in Liver, Hepatocytes, Cells, Cultured (PMID 31974165)
- the compound inhibits the reaction [[Glucose co-treated with S 4048] results in increased glyceraldehyde-3-phosphate metabolic process], in Liver, Hepatocytes, Cells, Cultured (PMID 31974165)
- the compound inhibits the reaction [[[Glucose co-treated with S 4048] results in increased glyceraldehyde-3-phosphate metabolic process] which results in increased abundance of Glyceraldehyde 3-Phosphate metabolite], in Liver, Hepatocytes, Cells, Cultured (PMID 31974165)
- the compound results in increased positive regulation of peptidyl-threonine phosphorylation, in Liver, Hepatocytes, Cells, Cultured (PMID 31974165)

Compound: 5-((6-chloro-5-(1-methylindol-5-yl)-1H-benzimidazol-2-yl)oxy)-2-methylbenzoic acid (MeSH C000620824)
